A compound

## Properties
  Formula: C6H7NO3
  Exact mass: 141.0426
  Mol weight: 141.12

## Reactions
  this compound + NAD+ + H2O <=> 2-Aminomuconate + H+ + NADH (R03889, EC 1.2.1.32)
  2-Amino-3-carboxymuconate semialdehyde <=> this compound + CO2 (R04323, EC 4.1.1.45)
  2-Aminophenol + Oxygen <=> this compound (R05405, EC 1.13.11.74)
  this compound <=> Picolinic acid + H2O (R11022)

## Pathways
  Tryptophan metabolism (map00380)
  Aminobenzoate degradation (map00627)
  Metabolic pathways (map01100)
  Microbial metabolism in diverse environments (map01120)

## Modules
  Tryptophan metabolism, tryptophan => kynurenine => 2-aminomuconate (M00038)

## Classification
  Lipids > FA  Fatty acyls > FA01 Fatty Acids and Conjugates > FA0106 Oxo fatty acids

Name of this compound: 2-Aminomuconate semialdehyde
KEGG compound C03824
Also called: 2-Aminomuconate 6-semialdehyde

## Cross-references
  PubChem: 6567
  ChEBI: 15745
  LIPIDMAPS: LMFA01060191
  KNApSAcK: C00007492
  J-GLOBAL: J1.127.187A
